Organism: Homo sapiens
Source: CORUM
Cell line: HEK 293T cells
Purification: coimmunoprecipitation; pull down
Reference: PMID 15603737

Subunits (4):
- BAG5 (BAG cochaperone 5): BAG family molecular chaperone regulator 5
- HSPA1A (heat shock protein family A (Hsp70) member 1A): Heat shock 70 kDa protein 1A
- HSPA4 (heat shock protein family A (Hsp70) member 4): Heat shock 70 kDa protein 4
- PRKN (parkin RBR E3 ubiquitin protein ligase): E3 ubiquitin-protein ligase parkin

Complex: HSP70-BAG5-PARK2 complex
The authors show that within this complex, BAG5 inhibits both parkin E3 ubiquitin ligase activity and Hsp70-mediated refolding of misfolded proteins. Since the authors did not specify HSP70, we used isoform HSPA1A (HSP70-1A).
Functions: protein folding; enzyme regulator activity; regulation of catalytic activity; protein stabilization
